Organism: Nicotiana tabacum (Common tobacco)

Sub-pathway: UMP from uracil
Step 1 of 1: Uracil phosphoribosyltransferase, gene UPP, UniProt P93394, EC 2.4.2.9
  UMP + diphosphate = 5-phospho-alpha-D-ribose 1-diphosphate + uracil [RHEA:13017]
  Cofactors: Mg(2+)
  Regulation: Allosterically activated by GTP.
  Function: Catalyzes the conversion of uracil and 5-phospho-alpha-D-ribose 1-diphosphate (PRPP) to UMP and diphosphate.

Pathway: UMP biosynthesis via salvage pathway (pyrimidine metabolism) in Nicotiana tabacum (Common tobacco).
